RHEA:22920: glutamine--scyllo-inositol transaminase

Enzyme classification: EC 2.6.1.50, glutamine--scyllo-inositol transaminase
Equation: scyllo-inosose + L-glutamine = 1-amino-1-deoxy-scyllo-inositol + 2-oxoglutaramate
Left side:
- scyllo-inosose [myo-2-inosose]: CHEBI:17811; formula C6H10O6, charge 0; SMILES O=C1[C@@H](O)[C@H](O)[C@@H](O)[C@H](O)[C@H]1O
- L-glutamine [L-glutamine zwitterion]: CHEBI:58359; formula C5H10N2O3, charge 0; SMILES NC(=O)CC[C@H]([NH3+])C(=O)[O-]
Right side:
- 1-amino-1-deoxy-scyllo-inositol [1-ammonio-1-deoxy-scyllo-inositol]: CHEBI:57671; formula C6H14NO5, charge 1; SMILES [NH3+][C@@H]1[C@@H](O)[C@H](O)[C@@H](O)[C@H](O)[C@H]1O
- 2-oxoglutaramate: CHEBI:16769; formula C5H6NO4, charge -1; SMILES NC(=O)CCC(=O)C(=O)[O-]
Reaction SMILES (left to right): O=C1[C@@H](O)[C@H](O)[C@@H](O)[C@H](O)[C@H]1O.NC(=O)CC[C@H]([NH3+])C(=O)[O-]>>[NH3+][C@@H]1[C@@H](O)[C@H](O)[C@@H](O)[C@H](O)[C@H]1O.NC(=O)CCC(=O)C(=O)[O-]
Status: approved, chemically balanced.
Gene Ontology function: GO:0047310 L-glutamine:scyllo-inositol transaminase activity
Cross-references: MetaCyc 2.6.1.50-RXN; KEGG R02781

Enzymes curated in Swiss-Prot (1 proteins, 1 organisms):
- Streptomyces griseus: stsC, L-glutamine:scyllo-inosose aminotransferase (P77952)

Literature: PMID:15839685, PMID:9238101, PMID:5781017
